Pathway figure: Cytokine storm and microvascular fate: mechanistic insights into endothelial injury in thrombotic microangiopathies
Paper: Cytokine storm and microvascular fate: mechanistic insights into endothelial injury in thrombotic microangiopathies. Emmanuel Ifeanyi Obeagu, et al. Ann Med Surg (Lond). 2025 Sep;87(9). PMC12401443, F1
Automatic matches of the figure's words to Homo sapiens gene names (unchecked): TNF, LINC00689, IL1A, IL1B, IL6

Caption: Mechanistic pathway of endothelial injury in TMAs
